# NDPKA-AMPKalpha1 complex

Organism: Homo sapiens

## Subunits
Nucleoside diphosphate kinase A (NME1, UniProt P15531), EC 2.7.4.6. Major role in the synthesis of nucleoside triphosphates other than ATP. Possesses nucleoside-diphosphate kinase, serine/threonine-specific protein kinase, geranyl and farnesyl pyrophosphate kinase, histidine protein kinase and 3'-5' exonuclease activities. Involved in cell proliferation, differentiation and development, signal transduction, G protein-coupled receptor endocytosis, and gene expression. Required for neural development including neural patterning and cell fate determination.
5'-AMP-activated protein kinase catalytic subunit alpha-1 (PRKAA1, UniProt Q13131), EC 2.7.11.1; 2.7.11.27; 2.7.11.31; 2.7.11.26. Responsible for the regulation of fatty acid synthesis by phosphorylation of acetyl-CoA carboxylase. It also regulates cholesterol synthesis via phosphorylation and inactivation of hormone-sensitive lipase and hydroxymethylglutaryl-CoA reductase. Appears to act as a metabolic stress-sensing protein kinase switching off biosynthetic pathways when cellular ATP levels are depleted and when 5'-AMP rises in response to fuel limitation and/or hypoxia. This is a catalytic subunit